Axonemal_Dynein
Type: protein family
Organism: Homo sapiens
Identifier: SIGNOR-PF66
Members: DNAL4, DNAH14, DNAL1, AXDND1, DNAI4, DNAI7, DNAH12, DNAH10, DNAI3, DNAH3, DNAH5, DNAH7, DNAH11, DNAH8, DNAH6, DNAI2, DNAH9, DNAH2, DNAH1, DNAH17, DNAI1

Targets:
Axonemal_Dynein (protein family) up-regulates Cilium_movement (phenotype) (indirect). PMID 16440056
Axonemal_Dynein (protein family) up-regulates Microtubule-based_movement (phenotype) (indirect). PMID 16440056